MNXR183268: reaction in the MetaNetX namespace

Reaction: GDP + (GlcNAc)4(LFuc)1(Man)3(Xyl)1(Asn)1 = GDP-L-fucose + (GlcNAc)4(Man)3(Xyl)1(Asn)1
Not balanced or not checked.
Compounds:
- GDP (MNXM1103285; chebi:58189), C10H12N5O11P2, charge -3, SMILES NC1=NC2=C(N=CN2[C@@H]2O[C@H](COP(=O)([O-])OP(=O)([O-])[O-])[C@@H](O)[C@H]2O)C(=O)N1
- (GlcNAc)4(LFuc)1(Man)3(Xyl)1(Asn)1 (MNXM174088; seedM:cpd21741)
- GDP-L-fucose (MNXM1106004; seedM:cpd00272), C16H23N5O15P2, charge -2, SMILES C[C@@H]1O[C@@H](OP(=O)([O-])OP(=O)([O-])OC[C@H]2O[C@@H](N3C=NC4=C3N=C(N)NC4=O)[C@H](O)[C@@H]2O)[C@@H](O)[C@H](O)[C@@H]1O
- (GlcNAc)4(Man)3(Xyl)1(Asn)1 (MNXM174089; seedM:cpd21623)

The same reaction in each source database:
- ModelSEED rxn39949: GDP-L-fucose + (GlcNAc)4(Man)3(Xyl)1(Asn)1 = GDP + (GlcNAc)4(LFuc)1(Man)3(Xyl)1(Asn)1
